Burghaus2011 - Simulating Rivaroxaban effects on blood coagulation (BioModels MODEL1805140001) (part 1 of 2)

Organism: Homo sapiens
Publication: PMID 21526168
Annotated as: PW:0002596, GO:0007596

Another mathematical model of blood coagulation.
Publication: Evaluation of the efficacy and safety of rivaroxaban using a computer model for blood coagulation. | Burghaus R, Coboeken K, Gaub T, Kuepfer L, Sensse A, Siegmund HU, Weiss W, Mueck W, Lippert J | PloS one , 4/ 2011 , Volume 6 , Issue 4 , pages: e17626 , PubMed ID: 21526168 | Bayer Schering Pharma AG, Wuppertal, Germany. Bayer Technology Services GmbH, Leverkusen, Germany. Bayer Schering Pharma AG, Berlin, Germany. | Rivaroxaban is an oral, direct Factor Xa inhibitor approved in the European Union and several other countries for the prevention of venous thromboembolism in adult patients undergoing elective hip or knee replacement surgery and is in advanced clinical development for the treatment of thromboembolic disorders. Its mechanism of action is antithrombin independent and differs from that of other anticoagulants, such as warfarin (a vitamin K antagonist), enoxaparin (an indirect thrombin/Factor Xa inhibitor) and dabigatran (a direct thrombin inhibitor). A blood coagulation computer model has been developed, based on several published models and preclinical and clinical data. Unlike previous models, the current model takes into account both the intrinsic and extrinsic pathways of the coagulation cascade, and possesses some unique features, including a blood flow component and a portfolio of drug action mechanisms. This study aimed to use the model to compare the mechanism of action of rivaroxaban with that of warfarin, and to evaluate the efficacy and safety of different rivaroxaban doses with other anticoagulants included in the model. Rather than reproducing known standard clinical measurements, such as the prothrombin time and activated partial thromboplastin time clotting tests, the anticoagulant benchmarking was based on a simulation of physiologically plausible clotting scenarios. Compared with warfarin, rivaroxaban showed a favourable sensitivity for tissue factor concentration inducing clotting, and a steep concentration-effect relationship, rapidly flattening towards higher inhibitor concentrations, both suggesting a broad therapeutic window. The predicted dosing window is highly accordant with the final dose recommendation based upon extensive clinical studies.

Compartments: compartment (size 1)

Species
- APC: initial 0; UniProt P04070 PROC; KEGG K01344
- APC_alpha1AT: initial 0; UniProt P04070 PROC; UniProt P01009 SERPINA1; GO:0043234
- alpha1AT: initial 2.45e-05; KEGG K03984; UniProt P01009 SERPINA1
- APC_a2AP: initial 9e-07; UniProt P08697 SERPINF2; UniProt P04070 PROC; GO:0043234
- alpha2AP: initial 0; UniProt P08697 SERPINF2; KEGG K03983
- APC_a2MG: initial 0; UniProt P01023 A2M; UniProt P04070 PROC; GO:0043234
- a2MG: initial 3.11e-06; KEGG K03910; UniProt P01023 A2M
- APC_PCI: initial 0; KEGG K03913; UniProt P04070 PROC; GO:0043234
- PCI: initial 8.8e-08; KEGG K03913
- APC_PNI: initial 0; UniProt P07093 SERPINE2; UniProt P04070 PROC; GO:0043234
- PNI: initial 2e-11; UniProt P07093 SERPINE2; KEGG K16643
- ATIII: initial 2.5e-06; KEGG K03911; UniProt P01008 SERPINC1
- Tm: initial 3.3e-10; KEGG K03907; UniProt P07204 THBD
- mIIa_ATIII: initial 0; UniProt P01008 SERPINC1
- mIIa_Tm: initial 0; UniProt P07204 THBD
- mIIa_PCI: initial 0; KEGG K03913
- TF: initial 4e-09; KEGG K03901; UniProt P13726 F3
- TF_VII: initial 0; UniProt P13726 F3; UniProt P08709 F7
- VII: initial 1e-08; KEGG K01320; UniProt P08709 F7
- VIII_lipid: initial 0; CHEBI:18059; UniProt P00451 F8
- VIIIa_lipid: initial 0; CHEBI:18059; UniProt P00451 F8
- VIII: initial 7e-10; UniProt P00451 F8
- VIIIa: initial 0; UniProt P00451 F8
- VIII_vWF: initial 0; UniProt P04275 VWF; UniProt P00451 F8
- VIIIa_vWF: initial 0; UniProt P00451 F8; UniProt P04275 VWF
- IXa_VIIIa_lipid: initial 0; UniProt P00740 F9; CHEBI:18059; UniProt P00451 F8
- IXa_lipid: initial 0; UniProt P00740 F9; CHEBI:18059
- Phospholipid: initial 0; CHEBI:16247
- IXa_VIIIa_X_lipid: initial 0; UniProt P00451 F8; CHEBI:18059; UniProt P00740 F9; UniProt P00742 F10
- Xa_lipid: initial 0; UniProt P00742 F10; CHEBI:18059
- VIIIa1_L: initial 0; UniProt P00451 F8
- VIIIa2: initial 0; UniProt P00451 F8
- X_lipid: initial 0; CHEBI:18059; UniProt P00742 F10
- V_lipid: initial 0; CHEBI:18059; UniProt P12259 F5
- Va_lipid: initial 0; UniProt P12259 F5; CHEBI:18059
- V: initial 2e-08; KEGG K03902; UniProt P12259 F5
- Va: initial 0; UniProt P12259 F5
- Xa: initial 1.6e-14; KEGG K01314; UniProt P00742 F10
- Xa_Va_lipid: initial 0; CHEBI:18059; UniProt P12259 F5; UniProt P00742 F10
- II_lipid: initial 0; CHEBI:18059; UniProt P00734 F2
- Xa_Va_II_lipid: initial 0; CHEBI:18059; UniProt P00742 F10; UniProt P12259 F5; UniProt P00734 F2
- mIIa: initial 0
- II: initial 1.4e-06; UniProt P00734 F2; KEGG K01313
- IIa: initial 0; KEGG C00752
- TF_VIIa: initial 0; UniProt P08709 F7; UniProt P13726 F3
- VIIa: initial 1e-10; UniProt P08709 F7
- TFPI: initial 2.5e-09; KEGG K03909; UniProt P10646 TFPI
- Xa_TFPI: initial 0; UniProt P00742 F10; UniProt P10646 TFPI
- TF_VIIa_Xa: initial 0; UniProt P13726 F3; UniProt P08709 F7; UniProt P00742 F10
- TF_VIIa_Xa_TFPI: initial 0; KEGG K03909; UniProt P08709 F7; UniProt P13726 F3; UniProt P00742 F10
- Xa_ATIII: initial 0; UniProt P00742 F10; UniProt P01008 SERPINC1
- Xa_a2MG: initial 0; UniProt P01023 A2M; UniProt P00742 F10
- APC_ATIII: initial 0; UniProt P01008 SERPINC1; UniProt P04070 PROC; GO:0043234
- Xa_PCI: initial 0; KEGG K03913; UniProt P00742 F10
- mIIa_a2MG: initial 0; UniProt P01023 A2M
- mIIa_alpha1AT: initial 0; UniProt P01009 SERPINA1
- HCII: initial 1.2e-06; UniProt P05546 SERPIND1; KEGG K03912
- mIIa_HCII: initial 0; UniProt P05546 SERPIND1
- mIIa_PNI: initial 0; UniProt P07093 SERPINE2
- IXa: initial 0; UniProt P00740 F9
- IXa_ATIII: initial 0; UniProt P01008 SERPINC1; UniProt P00740 F9
- IIa_ATIII: initial 0; KEGG C00752; UniProt P01008 SERPINC1
- IIa_a2MG: initial 0; UniProt P01023 A2M; KEGG C00752
- IIa_alpha1AT: initial 0; KEGG C00752; UniProt P01009 SERPINA1
- IIa_HCII: initial 0; KEGG C00752; UniProt P05546 SERPIND1
- IIa_PNI: initial 0; KEGG C00752; UniProt P07093 SERPINE2
- IIa_PCI: initial 0; KEGG K03913; KEGG C00752
- TF_VIIa_ATIII: initial 0; UniProt P08709 F7; UniProt P01008 SERPINC1; UniProt P13726 F3
- TF_VIIa_X: initial 0; UniProt P00742 F10; UniProt P13726 F3; UniProt P08709 F7
- X: initial 1.6e-07; KEGG K01314; UniProt P00742 F10
- IX: initial 9e-08; UniProt P00740 F9; KEGG K01321
- TF_VIIa_IX: initial 0; UniProt P13726 F3; UniProt P08709 F7; UniProt P00740 F9
- TF_VIIa_IX_lipid: initial 0; UniProt P00740 F9; UniProt P13726 F3; UniProt P08709 F7; CHEBI:P00740
- IX_lipid: initial 0; CHEBI:18059; UniProt P00740 F9
- XIa: initial 0; KEGG K01323; UniProt P03951 F11
- XIa_lipid: initial 0; CHEBI:18059; UniProt P03951 F11
- Dx9065a_Xa: initial 0; PubChem 122128; UniProt P00742 F10
- Dx9065a_Xa_lipid: initial 0; CHEBI:18059; PubChem 122128; UniProt P00742 F10
- XI: initial 2.5e-08; UniProt P03951 F11; KEGG K01323
- XI_lipid: initial 0; CHEBI:18059; UniProt P03951 F11
- IIa_Tm_PC: initial 0; KEGG C00752; UniProt P04070 PROC; UniProt P07204 THBD
- PC: initial 6e-08; UniProt P04070 PROC
- IIa_Tm: initial 0; UniProt P07204 THBD; KEGG C00752
- mIIa_Tm_PC: initial 0; UniProt P04070 PROC; UniProt P07204 THBD
- APC_PS: initial 0; UniProt P07225 PROS1; UniProt P04070 PROC; GO:0043234
- PS: initial 1.4e-07; UniProt P07225 PROS1
- Bay59_7939_Xa: initial 0; UniProt P00742 F10; CHEBI:68579
- Bay59_7939: initial 0; KEGG D07086; CHEBI:68579
- Bay59_7939_Xa_lipid: initial 0; CHEBI:68579; UniProt P00742 F10; CHEBI:18059
- Bay59_­7939_Xa_Va_lipid: symbol Bay59__7939_Xa_Va_lipid; initial 0; UniProt P12259 F5; UniProt P00742 F10; CHEBI:18059; CHEBI:68579
- Bay59_7939_Bound: initial 0; CHEBI:68579
- Bay59_7939_Xa_ATIII: initial 0; CHEBI:68579; UniProt P01008 SERPINC1; UniProt P00742 F10
- APC_PS_VIIIa_lipid: initial 0; UniProt P00451 F8; CHEBI:18059; UniProt P07225 PROS1; UniProt P04070 PROC; GO:0043234
- APC_PS_VIIIa: initial 0; UniProt P07225 PROS1; UniProt P04070 PROC; UniProt P00451 F8; GO:0043234
- APC_PS_Va_lipid: initial 0; UniProt P12259 F5; CHEBI:18059; UniProt P04070 PROC; UniProt P07225 PROS1; GO:0043234
- APC_PS_Va: initial 0; UniProt P12259 F5; UniProt P04070 PROC; UniProt P07225 PROS1; GO:0043234
- Va_Inhib: initial 0; UniProt P12259 F5
- VIIIa_Inhib: initial 0; UniProt P00451 F8
- Dx9065a: initial 0; PubChem 122128
- Dx9065a_Xa_Va_lipid: initial 0; CHEBI:18059; PubChem 122128; UniProt P00742 F10; UniProt P12259 F5
- Dx9065a_Xa_ATIII: initial 0; UniProt P00742 F10; UniProt P01008 SERPINC1; PubChem 122128
- Dx9065a_Bound: initial 0; PubChem 122128
- Xa_alpha1AT: initial 0; UniProt P01009 SERPINA1; UniProt P00742 F10
- Hep: initial 0; CHEBI:28304; KEGG C00374
- Hep_Bound: initial 0; CHEBI:28304
- ATIIIa: initial 0; KEGG K03911; UniProt P01008 SERPINC1
- XIa_ATIII: initial 0; UniProt P01008 SERPINC1; UniProt P03951 F11
- I: initial 7e-06; KEGG K03903; UniProt P02671 FGA
- Ia: initial 0; KEGG C00290
- C1Inh: initial 1.7e-06; UniProt P05155 SERPING1
- XIa_C1Inh: initial 0; UniProt P03951 F11; UniProt P05155 SERPING1
- XIa_alpha1AT: initial 0; UniProt P01009 SERPINA1; UniProt P03951 F11
- XIa_alpha2AP: initial 0; UniProt P03951 F11; UniProt P08697 SERPINF2
- PAI1: initial 4.6e-10; KEGG K03982; UniProt P05121 SERPINE1
- XIa_PAI1: initial 0; UniProt P05121 SERPINE1; UniProt P03951 F11
- vWF: initial 3.5e-08; UniProt P04275 VWF; KEGG K03900
- IIa_Xim: initial 0; CHEBI:65172; KEGG C00752
- Xim: initial 0; KEGG D01981; CHEBI:65172
- mIIa_Xim: initial 0; CHEBI:65172
- IIa_Tm_Xim: initial 0; CHEBI:65172; KEGG C00752; UniProt P07204 THBD
- Xim_Bound: initial 0; CHEBI:65172
- XIIa: initial 0; KEGG K01328; UniProt P00748 F12

Reactions
1. APCa1AT: APC + alpha1AT => APC_alpha1AT
   rate = compartment * APCa1AT_0(Meer1, APC, alpha1AT)
2. APCa2AP: APC + alpha2AP => APC_a2AP
   rate = compartment * APCa2AP_0(Heeb2, APC, alpha2AP)
3. APCa2MG: APC + a2MG => APC_a2MG
   rate = compartment * APCa2MG_0(Heeb1, APC, a2MG)
4. APCPCI: APC + PCI <=> APC_PCI
   rate = compartment * APCPCI_0(Herm4, APC, PCI, Herm4_i, APC_PCI)
5. APCPNI: APC + PNI <=> APC_PNI
   rate = compartment * APCPNI_0(Herm2, APC, PNI, Herm2_i, APC_PNI)
6. mTmAT: mIIa_Tm + ATIII => mIIa_ATIII + Tm
   rate = compartment * mTmAT_0(__mIIa_Factor1_mTmAT_, Bourin1, mIIa_Tm, ATIII)
7. mTmPCI: mIIa_Tm + PCI => mIIa_PCI + Tm
   rate = compartment * mTmPCI_0(Elisen1, mIIa_Tm, PCI, __mIIa_Factor1_mTmAT_)
8. R1: TF + VII <=> TF_VII
   rate = compartment * R1_0(k2, TF, VII, k1, TF_VII)
9. R10: VIII_lipid => VIIIa_lipid
   modifiers: IIa (raises the rate), mIIa (raises the rate), Xa_lipid (raises the rate), Xa (raises the rate)
   rate = compartment * R10_0(k17, IIa, k17b, mIIa, k17c, Xa_lipid, Xa, VIII_lipid)
10. R10d: VIII => VIIIa
   modifiers: IIa (raises the rate), mIIa (raises the rate), Xa_lipid (raises the rate), Xa (raises the rate)
   rate = compartment * R10d_0(k17, IIa, k17b, mIIa, k17c, Xa_lipid, Xa, VIII)
11. R10vWF: VIII_vWF => VIIIa_vWF
   modifiers: IIa (raises the rate), mIIa (raises the rate)
   rate = compartment * R10vWF_0(k17_vWF, IIa, mIIa, VIII_vWF)
12. R11: VIIIa_lipid + IXa_lipid <=> IXa_VIIIa_lipid + Phospholipid
   rate = compartment * R11_0(k19, VIIIa_lipid, IXa_lipid, k18, IXa_VIIIa_lipid)
13. R12: IXa_VIIIa_X_lipid + Phospholipid <=> IXa_VIIIa_lipid + Xa_lipid
   rate = compartment * R12_0(k21, IXa_VIIIa_X_lipid, Phospholipid, k20, IXa_VIIIa_lipid)
14. R12a: IXa_VIIIa_X_lipid + Phospholipid => IXa_VIIIa_lipid + Xa_lipid
   rate = compartment * R12a_0(k22, IXa_VIIIa_X_lipid)
15. R13: VIIIa_lipid <=> VIIIa1_L + VIIIa2 + Phospholipid
   rate = compartment * R13_0(k24, VIIIa_lipid, k23, VIIIa1_L, VIIIa2)
16. R14: IXa_VIIIa_X_lipid + Phospholipid => VIIIa1_L + VIIIa2 + X_lipid + IXa_lipid
   rate = compartment * R14_0(k25, IXa_VIIIa_X_lipid)
17. R15: IXa_VIIIa_lipid => VIIIa1_L + VIIIa2 + IXa_lipid
   rate = compartment * R15_0(k25, IXa_VIIIa_lipid)
18. R16: V_lipid => Va_lipid
   modifiers: IIa (raises the rate), mIIa (raises the rate), Xa, Xa_lipid (raises the rate)
   rate = compartment * R16_0(k26, IIa, k26b, mIIa, k26c, Xa, Xa_lipid, V_lipid)
19. R16d: V => Va
   modifiers: IIa (raises the rate), mIIa (raises the rate), Xa, Xa_lipid (raises the rate)
   rate = compartment * R16d_0(k26, IIa, k26b, mIIa, k26c, Xa, Xa_lipid, V)
20. R17d: Xa + Va_lipid <=> Xa_Va_lipid
   rate = compartment * R17d_0(k28, Xa, Va_lipid, k27, Xa_Va_lipid)
21. R18: Xa_Va_lipid + II_lipid => Xa_Va_II_lipid + Phospholipid
   rate = compartment * R18_0(k30, Xa_Va_lipid, II_lipid)
22. R18a: Xa_Va_II_lipid => Xa_Va_lipid + mIIa
   rate = compartment * R18a_0(k31, Xa_Va_II_lipid)
23. R18d: Xa_Va_lipid + II <=> Xa_Va_II_lipid
   rate = compartment * R18d_0(k30, Xa_Va_lipid, II, k29, Xa_Va_II_lipid)
24. R19: mIIa => IIa
   modifier: Xa_Va_lipid (raises the rate)
   rate = compartment * R19_0(k32, mIIa, Xa_Va_lipid)
25. R2: TF + VIIa <=> TF_VIIa
   rate = compartment * R2_0(k4, TF, VIIa, k3, TF_VIIa)
26. R20: Xa + TFPI <=> Xa_TFPI
   rate = compartment * R20_0(k34, Xa, TFPI, k33, Xa_TFPI)
27. R21: TF_VIIa_Xa + TFPI <=> TF_VIIa_Xa_TFPI
   rate = compartment * R21_0(k36, TF_VIIa_Xa, TFPI, k35, TF_VIIa_Xa_TFPI)
28. R22: TF_VIIa + Xa_TFPI => TF_VIIa_Xa_TFPI
   rate = compartment * R22_0(k37, TF_VIIa, Xa_TFPI)
29. R23: Xa + ATIII => Xa_ATIII
   rate = compartment * R23_0(k38, Xa, ATIII)
30. R23a2MG: Xa + a2MG => Xa_a2MG
   rate = compartment * R23a2MG_0(Ellis1, Xa, a2MG)
31. R23APC: APC + ATIII => APC_ATIII
   rate = compartment * R23APC_0(Herm5, APC, ATIII)
32. R23PCI: Xa + PCI <=> Xa_PCI
   rate = compartment * R23PCI_0(Suzu1, Xa, PCI, Suzu1_i, Xa_PCI)
33. R24: mIIa + ATIII => mIIa_ATIII
   rate = compartment * R24_0(k39, mIIa, ATIII)
34. R24a2MG: mIIa + a2MG => mIIa_a2MG
   rate = compartment * R24a2MG_0(Down1, mIIa, a2MG)
35. R24alpha1AT: mIIa + alpha1AT => mIIa_alpha1AT
   rate = compartment * R24alpha1AT_0(Down2, mIIa, alpha1AT)
36. R24HCII: mIIa + HCII => mIIa_HCII
   rate = compartment * R24HCII_0(Veer1, mIIa, HCII)
37. R24PCI: mIIa + PCI => mIIa_PCI
   rate = compartment * R24PCI_0(Herm3, mIIa, PCI, Herm3_i, mIIa_PCI)
38. R24PNI: mIIa + PNI => mIIa_PNI
   rate = compartment * R24PNI_0(Herm1, mIIa, PNI, Herm1_i, mIIa_PNI)
39. R25: IXa + ATIII => IXa_ATIII
   rate = compartment * R25_0(k40, IXa, ATIII)
40. R26: IIa + ATIII => IIa_ATIII
   rate = compartment * R26_0(k41, IIa, ATIII)
41. R26a2MG: IIa + a2MG => IIa_a2MG
   rate = compartment * R26a2MG_0(Down1, IIa, a2MG)
42. R26alpha1AT: IIa + alpha1AT => IIa_alpha1AT
   rate = compartment * R26alpha1AT_0(Down2, IIa, alpha1AT)
43. R26HCII: IIa + HCII => IIa_HCII
   rate = compartment * R26HCII_0(Veer1, IIa, HCII)
44. R26PCI: IIa + PCI <=> IIa_PCI
   rate = compartment * R26PCI_0(Herm3, IIa, PCI, Herm3_i, IIa_PCI)
45. R26PNI: IIa + PNI <=> IIa_PNI
   rate = compartment * R26PNI_0(Herm1, IIa, PNI, Herm1_i, IIa_PNI)
46. R27: TF_VIIa + ATIII => TF_VIIa_ATIII
   rate = compartment * R27_0(k42, TF_VIIa, ATIII)
47. R3: TF_VIIa + VII => TF_VIIa + VIIa
   rate = compartment * R3_0(k5, TF_VIIa, VII)
48. R4: VII => VIIa
   modifiers: Xa (raises the rate), Xa_lipid (raises the rate)
   rate = compartment * R4_0(k6, Xa, Xa_lipid, VII)
49. R5: VII => VIIa
   modifier: IIa (raises the rate)
   rate = compartment * R5_0(k7, IIa, VII)
50. R6: TF_VIIa + X <=> TF_VIIa_X
   rate = compartment * R6_0(k9, TF_VIIa, X, k8, TF_VIIa_X)
51. R6a: TF_VIIa_X => TF_VIIa_Xa
   rate = compartment * R6a_0(k10, TF_VIIa_X)
52. R6s: TF_VIIa + X_lipid <=> TF_VIIa_X + Phospholipid
   rate = compartment * R6s_0(k9, TF_VIIa, X_lipid, k8, TF_VIIa_X)
53. R7: TF_VIIa + Xa <=> TF_VIIa_Xa
   rate = compartment * R7_0(k12, TF_VIIa, Xa, k11, TF_VIIa_Xa)
54. R7s: TF_VIIa + Xa_lipid <=> TF_VIIa_Xa + Phospholipid
   rate = compartment * R7s_0(k12, TF_VIIa, Xa_lipid, k11, TF_VIIa_Xa)
55. R8: TF_VIIa + IX <=> TF_VIIa_IX
   rate = compartment * R8_0(k14, TF_VIIa, IX, k13, TF_VIIa_IX)
56. R8a: TF_VIIa_IX => TF_VIIa + IXa
   rate = compartment * R8a_0(k15, TF_VIIa_IX)
57. R8as: TF_VIIa_IX_lipid => TF_VIIa + IXa_lipid
   rate = compartment * R8as_0(k15, TF_VIIa_IX_lipid)
58. R8s: TF_VIIa + IX_lipid <=> TF_VIIa_IX_lipid
   rate = compartment * R8s_0(k14, TF_VIIa, IX_lipid, k13, TF_VIIa_IX_lipid)
59. R9: II => IIa
   modifiers: Xa_lipid (raises the rate), Xa (raises the rate)
   rate = compartment * R9_0(k16, Xa_lipid, Xa, II)
60. R9s: II_lipid => IIa + Phospholipid
   modifiers: Xa_lipid (raises the rate), Xa (raises the rate)
   rate = compartment * R9s_0(k16, Xa_lipid, Xa, II_lipid)
61. Rad19: IX + Phospholipid <=> IX_lipid
   rate = compartment * Rad19_0(k9_on, IX, Phospholipid, Kd9, IX_lipid)
62. Rad20: IXa + Phospholipid <=> IXa_lipid
   rate = compartment * Rad20_0(k9_on, IXa, Phospholipid, Kd9, IXa_lipid)
63. Rad22: X + Phospholipid <=> X_lipid
   rate = compartment * Rad22_0(k10_on, X, Phospholipid, Kd10, X_lipid)
64. Rad23: Xa + Phospholipid <=> Xa_lipid
   rate = compartment * Rad23_0(k10_on, Xa, Phospholipid, Kd10, Xa_lipid)
65. Rad24: V + Phospholipid <=> V_lipid
   rate = compartment * Rad24_0(k5_on, V, Phospholipid, Kd5, V_lipid)
66. Rad25: Va + Phospholipid <=> Va_lipid
   rate = compartment * Rad25_0(k5_on, Va, Phospholipid, Kd5, Va_lipid)
67. Rad26: VIII + Phospholipid <=> VIII_lipid
   rate = compartment * Rad26_0(k8_on, VIII, Phospholipid, Kd8, VIII_lipid)
68. Rad27: VIIIa + Phospholipid <=> VIIIa_lipid
   rate = compartment * Rad27_0(k8_on, VIIIa, Phospholipid, Kd8, VIIIa_lipid)
69. Rad28: II + Phospholipid <=> II_lipid
   rate = compartment * Rad28_0(k2_on, II, Phospholipid, Kd2, II_lipid)
70. Rad31: XIa + Phospholipid <=> XIa_lipid
   rate = compartment * Rad31_0(k11a_on, XIa, Phospholipid, Kd11a, XIa_lipid)
71. Rad32: Bay59_7939_Xa + Phospholipid <=> Bay59_7939_Xa_lipid
   rate = compartment * Rad32_0(k10_on, Bay59_7939_Xa, Phospholipid, Kd10, Bay59_7939_Xa_lipid)
72. Rad33: Dx9065a_Xa + Phospholipid <=> Dx9065a_Xa_lipid
   rate = compartment * Rad33_0(k10_on, Dx9065a_Xa, Kd10, Phospholipid, Dx9065a_Xa_lipid)
73. Rad34: XI + Phospholipid <=> XI_lipid
   rate = compartment * Rad34_0(Phospholipid, k11_on, XI, Kd11, XI_lipid)
74. RBay1: Bay59_7939 + Xa <=> Bay59_7939_Xa
   rate = compartment * RBay1_0(Bay59_7939, Xa, kBay1, Bay59_7939_Xa, kBay1, kBay_Ki_Xa)
75. RBay1s: Bay59_7939 + Xa_lipid <=> Bay59_7939_Xa_lipid
   rate = compartment * RBay1s_0(Bay59_7939, Xa_lipid, Bay59_7939_Xa_lipid, kBay1, kBay_Ki_Xa)
76. RBay2: Bay59_7939 + Xa_Va_lipid <=> Bay59_­7939_Xa_Va_lipid
   rate = compartment * RBay2_0(Bay59_7939, Xa_Va_lipid, kBay3, Bay59__7939_Xa_Va_lipid, kBay_Ki_XaVa)
77. RBay3: Bay59_7939_Bound <=> Bay59_7939
   rate = compartment * RBay3_0(kBay_fu_on, kBay_fu, Bay59_7939_Bound, Albumin_Factor, Bay59_7939)
78. RBay4: Bay59_7939_Xa + ATIII => Bay59_7939_Xa_ATIII
   rate = compartment * RBay4_0(kBay5, Bay59_7939_Xa, ATIII)
79. RBay5: Bay59_7939 + Xa_ATIII <=> Bay59_7939_Xa_ATIII
   rate = compartment * RBay5_0(kBay6, Bay59_7939, Xa_ATIII, kBay_Ki_XaATIII, Bay59_7939_Xa_ATIII)
80. RBu28: IIa_Tm + PC <=> IIa_Tm_PC
   rate = compartment * RBu28_0(kbu43, IIa_Tm, PC, kbu52, IIa_Tm_PC)
81. RBu280: IIa + Tm <=> IIa_Tm
   rate = compartment * RBu280_0(kbu50, IIa, Tm, kbu51, IIa_Tm)
82. RBu280m: mIIa + Tm <=> mIIa_Tm
   rate = compartment * RBu280m_0(kbu50m, mIIa, Tm, kbu51, mIIa_Tm)
83. RBu28m: mIIa_Tm + PC => mIIa_Tm_PC
   rate = compartment * RBu28m_0(kbu43, mIIa_Tm, PC, kbu52, mIIa_Tm_PC)
84. RBu29: APC + PS <=> APC_PS
   rate = compartment * RBu29_0(kbu44, APC, PS, kbu45, APC_PS)
85. RBu290: IIa_Tm_PC => IIa_Tm + APC
   rate = compartment * RBu290_0(kbu53, IIa_Tm_PC)
86. RBu290m: mIIa_Tm_PC => APC + mIIa_Tm
   rate = compartment * RBu290m_0(__mIIa_Factor2_RBu290m_, kbu53, mIIa_Tm_PC)
87. RBu30: APC_PS + VIIIa_lipid <=> APC_PS_VIIIa_lipid
   rate = compartment * RBu30_0(kbu46, APC_PS, VIIIa_lipid, kbu54, APC_PS_VIIIa_lipid)
88. RBu30b: APC_PS + VIIIa <=> APC_PS_VIIIa
   rate = compartment * RBu30b_0(kbu46b, APC_PS, VIIIa, kbu54, APC_PS_VIIIa)
89. RBu31: APC_PS + Va_lipid <=> APC_PS_Va_lipid
   rate = compartment * RBu31_0(kbu47, APC_PS, Va_lipid, kbu55, APC_PS_Va_lipid)
90. RBu31b: APC_PS + Va <=> APC_PS_Va
   rate = compartment * RBu31b_0(kbu47b, APC_PS, Va, kbu55, APC_PS_Va)
91. RBu32: APC_PS_Va_lipid => APC_PS + Va_Inhib + Phospholipid
   rate = compartment * RBu32_0(kbu48, APC_PS_Va_lipid)
92. RBu32b: APC_PS_Va => Va_Inhib + APC_PS
   rate = compartment * RBu32b_0(kbu48, APC_PS_Va)
93. RBu33: APC_PS_VIIIa_lipid => APC_PS + VIIIa_Inhib + Phospholipid
   rate = compartment * RBu33_0(kbu49, APC_PS_VIIIa_lipid)
94. RBu33b: APC_PS_VIIIa => VIIIa_Inhib + APC_PS
   rate = compartment * RBu33b_0(kbu49, APC_PS_VIIIa)
95. RDx1: Dx9065a + Xa <=> Dx9065a_Xa
   rate = compartment * RDx1_0(kDx1, Dx9065a, Xa, kDx2, Dx9065a_Xa)